Oxytocin receptor mediated signaling pathway

Organism: multiple species (generic pathway)
Source: PANTHER Pathway P04391

Outcomes:
- muscle contraction: positive regulators: Ca2+

Steps (the source gives no order; links and order are inferred where one step's product is used by another):

1. Transport
Reaction: Oxytocin [endoplasmic reticulum] -> Oxytocin [vesicle]
Next: step 2

2. Transport
Reaction: Oxytocin [vesicle] -> Oxytocin
Positive regulators: SNARE COMPLEX [vesicle]
Where:
  SNARE COMPLEX: family of Homo sapiens VAMP1, SNAP25, VAMP2, VAMP8, SNAP23, STX3, VAMP3, SNAP29; Anopheles gambiae 1281784; Arabidopsis thaliana SNAP30, SNAP29, SNAP33; Aspergillus nidulans FGSC A4 ANIA_08769; Bos taurus VAMP2, SNAP25, VAMP1, VAMP3, VAMP8; Caenorhabditis briggsae A0AAE9JL12; Caenorhabditis elegans ric-4, snap-29, snb-1, aex-4; Canis lupus familiaris VAMP8; Danio rerio snap25a, snap25b, stx3b, vamp2, vamp8; Drosophila melanogaster nSyb, Snap24, Syb, Snap25, Snap29; Gallus gallus SNAP25; Macaca mulatta VAMP2, SNAP23, VAMP8, SNAP25, STX3, SNAP29; Monodelphis domestica F6XYX9, STX3, SNAP25; Mus musculus Vamp2, Snap29, Vamp1, Snap23, Vamp3, Snap25, Vamp8, Stx3; Ornithorhynchus anatinus SNAP25; Pan troglodytes VAMP2, SNAP25, STX3, SNAP29, VAMP3, SNAP23; Rattus norvegicus Stx3, Vamp8, Snap29, Vamp2, Vamp1, Vamp3; Saccharomyces cerevisiae S288C SNC2, SNC1; Schizosaccharomyces pombe 972h- syb1; Strongylocentrotus purpuratus GeneID_373401
Next: step 3

3. Heterodimer association
Reaction: Complex (Oxytocin Receptor/G-Protein/ GDP) + Oxytocin -> Complex (Oxytocin/Oxytocin Receptor/ G-Protein/GDP)
Where:
  Complex (Oxytocin Receptor/G-Protein/ GDP) = complex of GDP, G-Protein, Oxytocin Receptor
  G-Protein: family of Homo sapiens GNGT2, GNB4, GNG12, GNG4, GNG5, GNB5, GNG7, GNA14, GNAQ, GNA11, GNG10, GNB1, GNG2, GNB2, GNG3, GNG8, GNB3; Anopheles gambiae 1276580, 1281667, AGAP005912, AGAP005911; Arabidopsis thaliana GB1; Aspergillus nidulans FGSC A4 sfaD; Bos taurus GNG12, GNG4, GNA11, GNB4, GNB2, GNB3, GNG8, GNG2, GNG10, GNGT2, GNB1, GNAQ, GNG7, GNG3, GNA14, GNG5; Branchiostoma floridae LOC118430472; Caenorhabditis elegans gpb-2, gpb-1, egl-30; Canis lupus familiaris GNB4, GNG8, A0A8I3PWP4, GNB1, GNG3, LOC119877015; Cryptococcus deneoformans JEC21 CND03830; Danio rerio gng7, gnb5b, gnb5a, gnb1b, gnb1a, gnb3a, gnb4a, gng5, gng3, gngt2a, gnaq, gnb3b, gna11b; Dictyostelium discoideum gpbA; Dictyostelium purpureum DICPUDRAFT_93216; Drosophila melanogaster Gbeta13F, Gbeta76C, Galphaq, Gbeta5; Gallus gallus RCJMB04_23b22, GNB1, RCJMB04_22c19, GNG5, GNB4; Ixodes scapularis Gbeta13F; Macaca mulatta GNB3, GNB5, GNG12, GNB4, GNG4, GNA14, GNG2, GNG5, GNG7, GNB1, GNA11; Monodelphis domestica LOC100011567, GNG12, GNB3, GNG8, LOC100011605, GNA11, GNG10, GNB1, GNG3, GNG4, GNB4, A0A5F8GE23; Mus musculus Gnaq, Gnb4, Gngt2, Gnb5, Gnb2, Gna11, Gna14, Gng5, Gng4, Gng10, Gng8, Gng3, Gng12, Gng2, Gnb1, Gnb3, Gng7; Neurospora crassa OR74A gnb-1; Ornithorhynchus anatinus GNB1, GNG7, GNG2, GNG5, GNB4, GNG4; Pan troglodytes GNB5, GNAQ, GNB3, GNB4, GNG10, GNG3, GNG4, GNG5, GNG12, GNA14, GNB2; Rattus norvegicus Gnb1, Gng12, Gng7, Gng3, Gng8, Gnb2, Gnb3, Gng5, Gna14, Gna11; Saccharomyces cerevisiae S288C STE4; Schizosaccharomyces pombe 972h- git5; Sclerotinia sclerotiorum 1980 UF-70 SS1G_03482; Xenopus tropicalis gng7, gng2, gng3
  Oxytocin Receptor: family of Homo sapiens OXTR; Bos taurus OXTR; Danio rerio oxtra; Macaca mulatta OXTR; Mus musculus Oxtr; Pan troglodytes OXTR; Rattus norvegicus Oxtr
  Complex (Oxytocin/Oxytocin Receptor/ G-Protein/GDP) = complex of G-Protein, Oxytocin Receptor, Oxytocin, GDP
Next: step 4

4. Dissociation
Reaction: GTP + Complex (Oxytocin/Oxytocin Receptor/ G-Protein/GDP) -> Complex (Oxytocin/Oxytocin Receptor) + GDP + Complex (GTP/G-Protein) {active}
Where:
  Complex (Oxytocin/Oxytocin Receptor) = complex of Oxytocin, Oxytocin Receptor
  Complex (GTP/G-Protein) {active} = complex of G-Protein, GTP
Next: step 5

5. State transition
Reaction: PLC beta -> PLC beta {active}
Catalysed by: Complex (GTP/G-Protein) {active}
Where:
  PLC beta: family of Homo sapiens PLCB3, PLCG2, PLCB1, PLCE1, PLCD4, PLCL1, PLCB4, PLCZ1, PLCD1, PLCB2, PLCG1; Anopheles gambiae AGAP009115, AGAP029661, AGAP001936; Arabidopsis thaliana PLC8, PLC3, PLC4, PLC1, PLC2, PLC9, PLC5, PLC7; Bos taurus PLCG1, PLCD1, PLCZ1, PLCL1, PLCG2, PLCB1, PLCL2; Caenorhabditis briggsae A0AAE9EP99, A0AAE9J6A1; Caenorhabditis elegans plc-2, egl-8, plc-1, pll-1, plc-4, plc-3; Canis lupus familiaris PLCB4, PLCG1, PLCB2, PLCL1, PLCB1, PLCG2, PLCL2, PLCB3; Danio rerio plcd1b, plcg1; Dictyostelium discoideum plc; Drosophila melanogaster norpA, sl, Plc21C; Gallus gallus PLCL2, PLCB4; Macaca mulatta PLCG1, PLCD1, PLCG2, PLCD3, PLCB2, PLCD4, PLCL1, PLCB4, PLCB3, PLCB1, PLCZ1; Monodelphis domestica PLCG1, F6ZC55, A0A5F8GMA6, PLCB1, F7E2P1, PLCG2; Mus musculus Plcg1, Plce1, Plcd1, Plcb4, Plcg2, Plcl1, Plcd3, Plch1, Plcb2, Plcz1, Plcd4, Plcb3, Plcl2, Plcb1; Neurospora crassa OR74A plc-1, NCU02175; Ornithorhynchus anatinus PLCL2, PLCB1; Oryza sativa Japonica Group Os07g0694000; Pan troglodytes PLCL2, PLCG2, PLCD4, PLCE1, PLCB3, PLCZ1, PLCL1, PLCB2, PLCG1, PLCD1, PLCB1, PLCB4; Rattus norvegicus Plcb3, Plcb2, Plcd1, Plcg1, Plce1, Plch1, Plcl1, Plcd4, Plcb1, Plcb4, Plcl2, Plcd3; Saccharomyces cerevisiae S288C PLC1; Schizosaccharomyces pombe 972h- plc1
Next: step 6

6. Dissociation
Reaction: PIP2 -> IP3 + DAG
Catalysed by: PLC beta {active}
Next: step 7

7. State transition
Reaction: PKC -> PKC {active}
Catalysed by: DAG
Where:
  PKC: family of Homo sapiens PRKCD, PRKCH, PRKCB, PRKCZ, PRKCQ, PRKCA, PRKCI, PRKCG, PRKCE; Anopheles gambiae AGAP002748, AGAP012252; Bos taurus PRKCB, PRKCG, PRKCH, PRKCD, PRKCQ, PRKCE, PRKCZ; Caenorhabditis briggsae A0AAE9D595; Caenorhabditis elegans pkc-3, tpa-1, pkc-1, pkc-2; Canis lupus familiaris PRKCZ, PRKCQ, PRKCH, PRKCD; Danio rerio prkcba, prkcda, prkci, prkcq, prkcbb, prkchb; Drosophila melanogaster Pkc98E, Pkc53E, aPKC, Pkcdelta, inaC; Gallus gallus PRKCZ, PRKCE, PRKCI, PRKCD; Macaca mulatta PRKCQ, PRKCE, PRKCG, PRKCB, PRKCA; Monodelphis domestica F6RA79, A0A5F8GDI8; Mus musculus Prkca, Prkci, Prkcq, Prkcg, Prkch, Prkcd, Prkce, Prkcz, Prkcb; Pan troglodytes PRKCE, PRKCA, PRKCH, PRKCI, PRKCB; Rattus norvegicus Prkcq, Prkce, Prkcz, Prkch, Prkcd, Prkci, Prkcg; Xenopus tropicalis prkcb
Next: step 8

8. State transition
Reaction: Ca2+ channel -> Ca2+ channel {active}
Regulated by: PKC {active}
Next: step 9

9. Transport
Reaction: Ca2+ -> Ca2+
Positive regulators: Ca2+ channel {active}

Members (46): GNA11, GNA14, GNAQ, GNB1, GNB2, GNB3, GNB4, GNB5, GNG10, GNG12, GNG2, GNG3, GNG4, GNG5, GNG7, GNG8, GNGT2, OXTR, PLCB1, PLCB2, PLCB3, PLCB4, PLCD1, PLCD4, PLCE1, PLCG1, PLCG2, PLCL1, PLCZ1, PRKCA, PRKCB, PRKCD, PRKCE, PRKCG, PRKCH, PRKCI, PRKCQ, PRKCZ, SNAP23, SNAP25, SNAP29, STX3, VAMP1, VAMP2, VAMP3, VAMP8